Organism: Capsicum annuum var. annuum (Red pepper)

Sub-pathway: D-glyceraldehyde 3-phosphate and beta-D-fructose 6-phosphate from D-ribose 5-phosphate and D-xylulose 5-phosphate (non-oxidative stage)
Step 2 of 3: Transaldolase, UniProt P86071, EC 2.2.1.2
  D-sedoheptulose 7-phosphate + D-glyceraldehyde 3-phosphate = D-erythrose 4-phosphate + beta-D-fructose 6-phosphate [RHEA:17053]
  Location: Cytoplasm

Pathway: pentose phosphate pathway (carbohydrate degradation) in Capsicum annuum var. annuum (Red pepper).
